ULBP2-KLRK1-HCST complex 2

Organism: Homo sapiens

Subunits:
Hematopoietic cell signal transducer (HCST, UniProt Q9UBK5). Transmembrane adapter protein which associates with NKG2D to form an activation receptor NKG2D-HCST in lymphoid and myeloid cells; this receptor plays a major role in triggering cytotoxicity against target cells expressing cell surface ligands such as MHC class I chain-related MICA and MICB, and UL16-binding proteins (ULBPs); these ligands are up-regulated by stress conditions and pathological state such as viral infection and tumor transformation. Functions as docking site for PI3-kinase PIK3R1 and GRB2. Interaction of ULBPs with NKG2D-DAP10 triggers calcium mobilization and activation of the PIK3R1, MAP2K/ERK, and JAK2/STAT5 signaling pathways. Both PIK3R1 and GRB2 are required for full NKG2D-HCST-mediated activation and ultimate killing of target cells. In NK cells, NKG2D-HCST signaling directly induces cytotoxicity and enhances cytokine production initiated via DAP12/TYROBP-associated receptors. In T cells, it provides primarily costimulation for TCR-induced signals. NKG2D-HCST receptor plays a role in immune surveillance against tumors and is required for cytolysis of tumors cells; indeed, melanoma cells that do not express NKG2D ligands escape from immune surveillance mediated by NK cells
NKG2-D type II integral membrane protein (KLRK1, UniProt P26718). Function as an activating and costimulatory receptor involved in immunosurveillance upon binding to various cellular stress-inducible ligands displayed at the surface of autologous tumor cells and virus-infected cells. Provides both stimulatory and costimulatory innate immune responses on activated killer (NK) cells, leading to cytotoxic activity. Acts as a costimulatory receptor for T-cell receptor (TCR) in CD8(+) T-cell-mediated adaptive immune responses by amplifying T-cell activation. Stimulates perforin-mediated elimination of ligand-expressing tumor cells. Signaling involves calcium influx, culminating in the expression of TNF-alpha. Participates in NK cell-mediated bone marrow graft rejection. May play a regulatory role in differentiation and survival of NK cells. Binds to ligands belonging to various subfamilies of MHC class I-related glycoproteins including MICA, MICB, RAET1E, RAET1G, ULBP1, ULBP2, ULBP3 (ULBP2>ULBP1>ULBP3) and ULBP4.
NKG2D ligand 2 (ULBP2, UniProt Q9BZM5). Ligand for the NKG2D receptor, together with at least ULBP1 and ULBP3. ULBPs activate multiple signaling pathways in primary NK cells, resulting in the production of cytokines and chemokines. Binding of ULBPs ligands to NKG2D induces calcium mobilization and activation of the JAK2, STAT5, ERK and PI3K kinase/Akt signal transduction pathway. In CMV infected cells, interacts with soluble CMV glycoprotein UL16. The interaction with UL16 blocked the interaction with the NKG2D receptor, providing a mechanism by which CMV infected cells might escape the immune system. UL16 also causes ULBP2 to be retained in the ER and cis- Golgi apparatus so that it does not reach the cell surface